AT-HF, glutamine amidotransferase and cyclase (Arabidopsis thaliana)
============================================================

Lipid-related gene in the LIPID MAPS Proteome Database (LMP010494). Gene ID 828797. UniProt Q9SZ30.

Synonyms: HIS HF; HISN4
Alternate names: glutamine amidotransferase and cyclase
EC Number: 2.4.2.-
Summary: encodes a glutamine amidotransferase and cyclase, catalyzes the fifth and sixth steps of the histidine biosynthetic pathway
Catalytic Activity: 5-[(5-phospho-1-deoxyribulos-1- ylamino)methylideneamino]-1-(5-phosphoribosyl)imidazole-4- carboxamide + L-glutamine = imidazole-glycerol phosphate + 5- aminoimidazol-4-carboxamide ribonucleotide + L-glutamate + H(2)O.
Function: IGPS catalyzes the conversion of PRFAR and glutamine to IGP, AICAR and glutamate. The glutamine amidotransferase domain provides the ammonia necessary to the cyclase domain to produce IGP and AICAR from PRFAR.
Pathway: Amino-acid biosynthesis; L-histidine biosynthesis; L- histidine from 5-phospho-alpha-D-ribose 1-diphosphate: step 5/9.
Similarity: Contains 1 glutamine amidotransferase type-1 domain. {ECO:0000305}.
Similarity: In the C-terminal section; belongs to the HisA/HisF family. {ECO:0000305}.
Subcellular Location: Plastid, chloroplast.
KEGG pathways: Biosynthesis of amino acids; Biosynthesis of secondary metabolites; Histidine metabolism; Metabolic pathways
GO function: imidazoleglycerol-phosphate synthase activity (IGI); oxo-acid-lyase activity (IEA)
GO process: glutamine metabolic process (IEA); histidine biosynthetic process (IMP)
GO component: chloroplast (IDA); chloroplast stroma (IDA); plastid (IDA)
Domains: Aldolase-type TIM barrel; Class I glutamine amidotransferase-like; Glutamine amidotransferase; Histidine biosynthesis; Histidine biosynthesis, HisF; Imidazole glycerol phosphate synthase HisHF; Imidazole glycerol phosphate synthase, subunit H; Ribulose-phosphate binding barrel